Candidate Homo sapiens genes, from OCR of the figure and alias matching: GLI3, KLK15, ROM1

Caption: Including already identified genes encoding an enzymatic step; FPP = farnesyl pyrophosphate, sp. = spontaneous.
Paper: Isolation and Structure Elucidation of Pentahydroxyscirpene, a Trichothecene Fusarium Mycotoxin. Philipp Fruhmann, et al. J Nat Prod. 2014 Jan 24;77(1):188-192. PMC3903343, Scheme 2
Pathway figure: Isolation and Structure Elucidation of Pentahydroxyscirpene, a Trichothecene Fusarium Mycotoxin
